Pathway figure: Signal pathways of chondrocyte hypertrophy
Paper: The Regulatory Role of Signaling Crosstalk in Hypertrophy of MSCs and Human Articular Chondrocytes. Leilei Zhong, et al. Int J Mol Sci. 2015 Aug;16(8):19225-19247. PMC4581295, Figure 2
Possible Homo sapiens genes, matched automatically to the figure's text: FRZB, BMP2, BMP4, APC, SMAD5, SMAD1, GSK3B, CTNNB1, SOX9, FGF2, RUNX2, IHH

Caption: Signal pathways of chondrocyte hypertrophy. (a) In normal chondrocytes, signal pathways like WNT, BMP, IHH, etc. are regulated by their antagonists (DKK1 and FRZB for WNT, GREM1 for BMP) or other signal factors to get a fine balance to maintain the chondrocyte normal phenotype. The most important transcription factor regulating chondrocytes is SOX9, which is responsible for the expression of main chondrocyte makers including collagen type II and aggrecan. Striked through arrows indicate that the signaling pathway is inhibited by its antagonists; (b) In hypertrophic chondrocytes, signal pathways, such as WNT, BMP, IHH, etc. are deregulated by their inhibitors or other signal factors, which consequently leads to overexpression of these pathways. Subsequently, the effects of cascade pathways result in activating the transcription factor RUNX2, which regulates the transcription of hypertrophic markers like collagen X, MMP-13, VEGF and IHH.
